5'-Ribonucleotide
KEGG compound C02520

[Properties]
* Formula: C5H10O7PR

[Reactions]
* 5'-Ribonucleotide + H2O <=> Ribonucleoside + Orthophosphate (R07297, EC 3.1.3.5, 3.1.3.31)

[Comment]
* Generic compound in reaction hierarchy

[Cross-references]
* PubChem: 5530
